MNXR133675: alkaline phosphatase

Reaction: 1-naphthyl dihydrogen phosphate + H2O = 2 H(+) + 1-naphthol + phosphate
Mass and charge balanced.
Compounds:
- 1-naphthyl dihydrogen phosphate (MNXM150076; chebi:75442), C10H9O4P, charge 0, SMILES O=P(O)(O)OC1=CC=CC2=CC=CC=C21
- H2O (WATER; mnx:WATER), H2O, charge 0, SMILES [H]O[H]
- H(+) (MNXM1; mnx:PROTON), H, charge 1, SMILES [H+]
- 1-naphthol (MNXM4238; chebi:10319), C10H8O, charge 0, SMILES OC1=C2C=CC=CC2=CC=C1
- phosphate (MNXM9; chebi:43474), HO4P, charge -2, SMILES [H]OP(=O)([O-])[O-]
EC numbers: 3.1.3.1 (alkaline phosphatase); 3.1.3.2 (acid phosphatase)

The same reaction in each source database:
- SABIO-RK 8082: H2O + alpha-Naphthyl phosphate = Phosphate + alpha-Naphthol
